Organism: Pseudomonas aeruginosa PAO1
Source: Abasy Atlas

Activated targets (3):
- PA4182, hypothetical protein: strong evidence
- PA4181, hypothetical protein: strong evidence
- PA4365, transporter: strong evidence

Regulon: argP regulon
Regulator gene: PA4363, chromosome replication initiation inhibitor protein
